Organism: Saccharomyces cerevisiae S288C
EC: 3.5.4.12
Location: Cytoplasmic
General function: Involved in zinc ion binding
Specific function: Supplies the nucleotide substrate for thymidylate synthetase

Reactions:
water + hydron + dCMP <=> dUMP + Ammonium
water + hydron + dCTP => Deoxyuridine triphosphate + Ammonium

Pathways:
Pyrimidine metabolism (PW002469); Pyrimidine metabolism (ec00240)

Metabolites:
Ammonia; Deoxyuridine triphosphate; dCMP; dUMP; Ammonium; dCTP; hydron; water

Gene Ontology:
Function: cation binding; metal ion binding; transition metal ion binding; zinc ion binding; hydrolase activity; catalytic activity; binding; ion binding

References:
PMID 3023902, PMID 8091229, PMID 14562106

Protein: Deoxycytidylate deaminase (DCD1, YHR144C, UniProt P06773); also called dCMP deaminase